Regulon: Cobalamin regulon
Species: Mycobacterium flavescens PYR-GCK
Database: RegPrecise 3
Biological process: Cobalamin biosynthesis
Effector: Adenosylcobalamin
Regulator family: RF00174
Regulog: Cobalamin - Mycobacteriaceae
Regulator type: RNA regulatory element
Size: 6 genes in 2 operons
Method: comparative genomics reconstruction; positions are relative to the first gene's start codon

Regulated operons:
Operon Mflv_1431-cbtA-phoE
  Element: TTGGCTTACGATGCT... at -136 (score 26.6)
  Mflv_1431: Hypothetical protein
  cbtA (Mflv_1432): Predicted cobalt transporter CbtA
  phoE (Mflv_1433): Probable phosphoglycerate mutase
Operon btuF-btuC-btuD
  Element: GGAAGCCGGTGTGAA... at -170 (score 75.4)
  btuF (Mflv_3882): Vitamin B12 ABC transporter, B12-binding component
  btuC (Mflv_3883): Vitamin B12 ABC transporter, permease component
  btuD (Mflv_3884): Vitamin B12 ABC transporter, ATPase component
